Aryl-Alcohol (cpd22398) in ModelSEED biochemistry

formula HOR, charge 0; SMILES *O

MetaCyc Aryl-Alcohol

Formed in:
- H2O + Aryl-Dialkyl-Phosphate <=> Aryl-Alcohol + Dialkyl-phosphates (rxn19200, EC 3.1.8.1)
- H2O + Phenyl-Acetates <=> Acetate + H+ + Aryl-Alcohol (rxn19201, EC 3.1.1.2)
- H2O + Aryl-Sulfate <=> Sulfate + H+ + Aryl-Alcohol (rxn19203, EC 3.1.6.1)
Consumed in:
- NADP + Aryl-Alcohol <=> NADPH + H+ + Aryl-Aldehyde (rxn19185, EC 1.1.1.91)
- NAD + Aryl-Alcohol <=> NADH + H+ + Aryl-Aldehyde (rxn19186, EC 1.1.1.90)
- 3-phosphoadenylylsulfate + Aryl-Alcohol <=> Adenosine 3-5-bisphosphate + Aryl-sulfates (rxn19194, EC 2.8.2.1)
- Aryl-Alcohol + UDP-GLUCOSE <=> UDP + Aryl-beta-D-Glucosides (rxn20535, EC 2.4.1.35)